Alanine, aspartate and glutamate metabolism and Arginine and proline metabolism and D-Glutamine and D-glutamate metabolism and Nitrogen metabolism in Kluyveromyces lactis NRRL Y-1140
Subsystem of OptFlux repository model iOD907, a genome-scale metabolic model of Kluyveromyces lactis NRRL Y-1140. It holds 2 reactions and 6 genes.

reaction | equation | compartment | EC | gene rule | PMID
R00256 C3 (L-Glutamine+H2O=>L-Glutamate+NH3) | C00001 H2O + C00064 L-Glutamine -> C00025 L-Glutamate + C00014 NH3 | cytoplasmic | 1.4.1.13, 1.4.7.1, 3.5.1.2, 3.5.1.38, 4.3.3.6, 6.3.5.4, 6.3.5.5 | ASN1A_KLULA_KLLA0B10868g or ASN1B_KLULA_KLLA0D10285g or CPA1_KLLA0F24882g or CPA2_KLULA_KLLA0F03190g or URA2_KLULA_KLLA0E15357g | -
R00248 C3 (L-Glutamate+NADP++H2O=>2-Oxoglutarate+NH3+NADPH+H+) | C00001 H2O + C00025 L-Glutamate + C00006 NADP+ -> C00026 2-Oxoglutarate + C00014 NH3 + C00005 NADPH + C00080 H+ | cytoplasmic | 1.4.1.13, 1.4.1.3, 1.4.1.4 | GDH3_KLULA_KLLA0F00594g | -